Relations of Homo sapiens TMC7 in Comparative Toxicogenomics Database, through Pathway Commons
This database curates links between chemicals and genes. Its gene-to-gene pairs are inferred by rule, often only because both genes are linked to the same chemical, so the cited papers may not show a direct effect.

TMC7 has its expression controlled by NOG [PMID 27188386]; TGFB1 [PMID 30165855].
TMC7 is affected by 17beta-estradiol [PMID 30165855]; 2,3,7,8-tetrachlorodibenzodioxine [PMID 19770486, 20106945, 21296121, 21354282]; Aflatoxin B2 alpha [PMID 30157460]; CGP 52608 [PMID 28238834]; Lactic Acid [PMID 30851411]; S-(1,2-dichlorovinyl)-L-cysteine [PMID 35811015]; aflatoxin B1 [PMID 20106945, 21632981, 21641981]; azathioprine [PMID 22623647]; benzo[a]pyrene [PMID 21632981, 21871943, 22228805, 27901495, 30157460]; bisphenol A [PMID 29275510]; caffeine [PMID 35688186]; carbamazepine [PMID 25979313]; copper(II) sulfate [PMID 19549813]; cyclosporin A [PMID 25562108]; disodium selenite [PMID 18175754]; dorsomorphin [PMID 27188386]; lead(0) [PMID 31636367]; leflunomide [PMID 28988120]; lipopolysaccharide [PMID 35811015]; methylmercury chloride [PMID 28001369]; paracetamol [PMID 22230336, 33387578]; phenylmercury acetate [PMID 26272509, 27188386]; polychlorobiphenyl [PMID 21334430]; quercetin [PMID 21632981]; sodium arsenite [PMID 28595984].
TMC7 is affected by trichostatin A [PMID 24935251]; tris(2-butoxyethyl) phosphate [PMID 29024780]; urethane [PMID 28818685]; valproic acid [PMID 24383497].
TMC7 is in a complex with RORA.